Reaction: diphosphate (MNXM11) + presqualene diphosphate (MNXM738583) = 2 (2E,6E)-farnesyl diphosphate (MNXM1363833)
Mass and charge balanced.
Compounds:
- diphosphate (MNXM11; chebi:33019), HO7P2, charge -3, SMILES [H]OP(=O)([O-])OP(=O)([O-])[O-]
- presqualene diphosphate (MNXM738583; metacycM:CPD-465), C30H49O7P2, charge -3, SMILES CC(C)=CCC/C(C)=C/CC/C(C)=C/[C@H]1[C@H](COP(=O)([O-])OP(=O)([O-])[O-])[C@]1(C)CC/C=C(\C)CCC=C(C)C
- (2E,6E)-farnesyl diphosphate (MNXM1363833; chebi:175763), C15H25O7P2, charge -3, SMILES CC(C)=CCC/C(C)=C/CC/C(C)=C/COP(=O)([O-])OP(=O)([O-])[O-]

The same reaction in each source database:
- MetaCyc: 2 (2E,6E)-farnesyl diphosphate => presqualene diphosphate + diphosphate
- ModelSEED: 2 Farnesyldiphosphate = PPi + H+ + Presqualene diphosphate

Names: farnesyl-diphosphate:farnesyl-diphosphate farnesyltransferase; Farnesyl-diphosphate:farnesyl-diphosphate farnesyltransferase; R00702; SQS; Squalene synthetase; farnesyl-diphosphate farnesyltransferase; farnesyltransferase; presqualene diphosphate; presqualene synthase; presqualene-diphosphate synthase; squalene synthetase; RXN-12263.r; 2.5.1.21-RXN.e; presqualene diphosphate synthase; squalene synthase; 4,4'-diapophytoene synthase
EC numbers: 2.5.1.-; 2.5.1.103 (presqualene diphosphate synthase); 2.5.1.21 (squalene synthase); 2.5.1.96 (4,4'-diapophytoene synthase)
Source identifiers: MetaCyc RXN-12263, ModelSEED rxn00498, ModelSEED rxn22724, ModelSEED rxn37933
MetaNetX MNXR146158
